One subsystem of iS_1188, a genome-scale metabolic model of Shigella flexneri 2a str. 2457T: 1 reaction.

Boundary reactions, cytosol, both ways: 5,6,7,8-Tetrahydrofolate.

Subsystem: Intracellular source/sink